Pathway figure: Ca2+-dependent and Ca2+-independent ATP release in astrocytes
Paper: Ca2+-Dependent and Ca2+-Independent ATP Release in Astrocytes. Yingfei Xiong, et al. Front Mol Neurosci. 2018;11:224. PMC6063199, F1

Caption: Ca2+-dependent and Ca2+-independent ATP release in astrocytes. (A) Two types of ATP release: Ca2+-dependent quantal release and Ca2+-independent non-quantal release. In the Ca2+-dependent pathway, secretory vesicles with packaged ATP are trafficked to the plasma membrane where they dock and fuse with it on arrival of a stimulus; this typically depends on an increase of cytosolic Ca2+. In the Ca2+-independent pathway, ATP is released through channels expressed on the astrocyte plasma membrane, such as the swelling-induced anion channel, connexin hemichannels activated by lower Ca2+ concentrations, and ionotropic purinergic receptor channels. (B) N-methyl-D-aspartate (NMDA)-induced Ca2+-dependent quantal ATP release from a freshly-isolated astrocyte, recorded by a HEK293-P2X2 sniffer cell. (C) Typical MARA current (IP2X4) recorded with an HEK293A sniffer-cell expressing P2X4 (ATP sniffer) on an astrocyte. The astrocyte was stimulated twice and the MARA signal was reproducible. Inset, cartoon of the experimental protocol for MARA recording; Upper right: MARA vs Ca2+-dependent ATP release of burst quantal events from a rat chromaffin cell (RACC). (D) Two-step hypothesis of MARA-mediated brain diseases. Left. Step 1: Stress induces upregulation of P2X7 receptor expression in astrocytes. The stressors include hypoxia (i.e., stroke and ischemia), trauma, and CNS diseases associated with inflammation or neurodegeneration. Right. Step 2: Stretch leads to P2X7-mediated ATP release from astrocytes. The abundant ATP is an emergency signal for the neural immune system that recruits and activates microglia in the ATP “hot-spots” and promotes disease. All data adapted from Xiong et al. (), except B adapted from Lalo et al. (). All data with reproduction permission from the original publishers.
